EC 3.2.1.135: neopullulanase

Class: Hydrolases (EC 3.-.-.-) > Glycosylases (EC 3.2.-.-) > Glycosidases, i.e. enzymes hydrolyzing O- and S-glycosyl compounds (EC 3.2.1.-)
Reaction catalysed:
- Hydrolysis of pullulan to panose (6-alpha-D-glucosylmaltose)
Comments:
- cf. EC 3.2.1.41 and EC 3.2.1.57.
Cofactors recorded on its proteins: Ca(2+) (5)
Pathways recorded on its proteins:
- Glycan degradation; starch degradation (1)

Swiss-Prot proteins (5 in 4 organisms):
- Bacillus sp: CDI5 (Q59226)
- Bacteroides thetaiotaomicron (strain ATCC 29148 / DSM 2079 / JCM 5827 / CCUG 10774 / NCTC 10582 / VPI-5482 / E50): susA (Q8A1G0)
- Geobacillus stearothermophilus (Bacillus stearothermophilus): nplT (P38940)
- Thermoactinomyces vulgaris: tvaI (Q60053), tvaII (Q08751)
